Organism: Schizosaccharomyces pombe
Source: Gene Ontology annotations (PomBase)

Targets (1):
- gtr1 (SPBC337.13c), Gtr1/RagA G protein Gtr1: target of guanyl-nucleotide exchange factor activity, genetic interaction, during or as part of positive regulation of TORC1 signaling, PMID 22344254

Protein: vam6
Regulator gene: SPAC23H4.14, guanyl-nucleotide exchange factor Vam6
